RHEA:76139: D-gluconate(in) = D-gluconate(out)

Left side:
- D-gluconate (inside): CHEBI:18391; formula C6H11O7, charge -1; SMILES O=C([O-])[C@H](O)[C@@H](O)[C@H](O)[C@H](O)CO
Right side:
- D-gluconate (outside): CHEBI:18391; formula C6H11O7, charge -1; SMILES O=C([O-])[C@H](O)[C@@H](O)[C@H](O)[C@H](O)CO
Reaction SMILES (left to right): O=C([O-])[C@H](O)[C@@H](O)[C@H](O)[C@H](O)CO>>O=C([O-])[C@H](O)[C@@H](O)[C@H](O)[C@H](O)CO
Status: approved, transport across a membrane, chemically balanced.

Enzymes curated in Swiss-Prot (10 proteins, 5 organisms):
- Homo sapiens (Human): SLC26A7, Anion exchange transporter (Q8TE54; by similarity); PANX2, Pannexin-2 (Q96RD6; experimental; PMID:36973289); PANX1, Pannexin-1 (Q96RD7; by similarity)
- Mus musculus (Mouse): Panx2, Pannexin-2 (Q6IMP4; by similarity); Slc26a7, Anion exchange transporter (Q8R2Z3; experimental; PMID:15591059); Panx1, Pannexin-1 (Q9JIP4; experimental; PMID:22311122)
- Oryctolagus cuniculus (Rabbit): SLC26A7, Anion exchange transporter (Q8HY59; by similarity)
- Pongo abelii (Sumatran orangutan) (Pongo pygmaeus abelii): SLC26A7, Anion exchange transporter (Q5RAL2; by similarity); PANX1, Pannexin-1 (Q5REE3; by similarity)
- Rattus norvegicus (Rat): Panx1, Pannexin-1 (P60570; by similarity)

Literature: PMID:15591059
